Type: protein
Organism: Homo sapiens

Targets:
[this protein] up-regulates the activity of ARHGAP18 by phosphorylation at Thr158, Thr154, Ser156. PMID 33092266
[this protein] acts, with unknown effect, on BCAR1 by phosphorylation at Ser428. PMID 30422386

Regulator: PKN3
Identifier: Q6P5Z2
Protein name: Serine/threonine-protein kinase N3